SynGO synapse annotation of Kcnma1
GO-CAM causal activity model. Organism: Rattus norvegicus.
Rationale: Immuno gold labeling of alpha subunit of BK channel 21/11/2017 Pim - Literal: "Taken together, these results indicate that BK channel α-subunits are targeted to the presynaptic active zone of hippocampal glutamatergic synapses." - Based on the known transmembrane topology of the protein, the "integral component of ... membrane" term was chose.. Experimental description: Subjects. Male Wistar rats (Möllegaard, Ejby, Denmark) were deeply anesthetized with halothane before decapitation or fixation. Adult rats (6-10 weeks old) were used for morphological studies; 4- to 6-week-old rats were used for electrophysiology experiments. The care and use of animals were in accordance with institutional guidelines.
Gene products: Kcnma1

Annotated activities:
1. activity of Kcnma1 [PMID 11739569]
   occurs in: presynaptic active zone membrane (part of glutamatergic synapse (part of hippocampal formation)) [PMID 11739569]